prehelminthosporol biosynthetic gene cluster (FunBGCs FBGC00693)

Organism: Bipolaris sorokiniana ND90Pr
Core enzymes: TC (Tri5)

Genes, in cluster order
- satA (COCSADRAFT_31812; XP_007694115.1): terpene synthase SatA
- satB (COCSADRAFT_21313; XP_007694051.1): cytochrome P450 monooxygenase SatB
- satC (COCSADRAFT_31807; XP_007694113.1): aldo-keto reductase SatC

References: PMID 38174895, doi:10.1021/acs.orglett.3c04005